Curated chemical-gene interactions, Comparative Toxicogenomics Database
Organism: organism not stated

Effects on cell and tissue processes:
- the compound results in increased DNA metabolic process (PMID 25588181)
- [the compound results in increased DNA metabolic process] which results in increased chemical synthesis of 8-Hydroxy-2'-Deoxyguanosine (PMID 25588181)
- the compound affects DNA methylation (PMID 25588181)
- the compound results in decreased positive regulation of DNA repair (PMID 25588181)
- the compound results in increased positive regulation of reactive oxygen species biosynthetic process (PMID 25588181)

Compound: Benzoquinones (MeSH D016227)
